Transcription factor: IRF8 (interferon regulatory factor 8)
Species: Homo sapiens
Database: CollecTRI
Content: signed transcription factor to target gene interactions collected from curated and text-mined resources

Activated targets (21):
- IFNA5 (interferon alpha 5): CytReg; PMID 17702615
- IL27 (interleukin 27): CytReg, ExTRI, GEREDB; PMID 20435892
- TGFB2 (transforming growth factor beta 2): CytReg; PMID 21731497
- CYBB (cytochrome b-245 beta chain): DoRothEA-A, HTRI, SIGNOR, TRRUST; PMID 11483597, 9593745
- CXCL9 (C-X-C motif chemokine ligand 9): CytReg; PMID 20585034
- FANCF (FA complementation group F): ExTRI, GEREDB; PMID 19801548
- IL18 (interleukin 18): CytReg, ExTRI; PMID 10438937, 10975835, 15850451
- TNF (tumor necrosis factor): CytReg, ExTRI; PMID 18802049, 19718038
- IFNA4 (interferon alpha 4): CytReg; PMID 17702615, 17785777, 18055870
- IL10 (interleukin 10): CytReg, TRRUST; PMID 20709027
- IL12A (interleukin 12A): CytReg, ExTRI, GEREDB, TRRUST; PMID 15489234, 16622221, 19164128, 20709027
- IL1B (interleukin 1 beta): CytReg, ExTRI, GEREDB, TRRUST; PMID 10453013, 11359842, 17386941, 18566416
- NCF2 (neutrophil cytosolic factor 2): ExTRI, SIGNOR, TRRUST; PMID 10570299, 11483597
- NF1 (neurofibromin 1): ExTRI, NTNU curated, TRRUST; PMID 15371411, 17200120
- IFNL1 (interferon lambda 1): CytReg; PMID 17785777
- IFNA1 (interferon alpha 1): CytReg, ExTRI; PMID 10590072, 17702615, 17785777, 7678054
- IKZF1 (IKAROS family zinc finger 1): ExTRI, NTNU curated; PMID 22535200
- IFNL3 (interferon lambda 3): CytReg; PMID 17785777
- TNFSF13B (TNF superfamily member 13b): CytReg; PMID 21731497
- CCL5 (C-C motif chemokine ligand 5): CytReg, ExTRI, GEREDB; PMID 16707500
- FAS (Fas cell surface death receptor): ExTRI, GEREDB, NTNU curated; PMID 17878376

Repressed targets (10):
- TLR3 (toll like receptor 3): ExTRI, NTNU curated, TRRUST; PMID 21220691
- CD68 (CD68 molecule): DoRothEA-A, ExTRI, GEREDB, SIGNOR, TRRUST; PMID 12676954
- CXCL14 (C-X-C motif chemokine ligand 14): CytReg; PMID 21731497
- BCL2 (BCL2 apoptosis regulator): ExTRI, GEREDB; PMID 14656881
- IFNB1 (interferon beta 1): CytReg, ExTRI; PMID 17702615, 17785777, 2111015, 21228327, 21731497
- TP53 (tumor protein p53): GEREDB; PMID 19648273
- IL12B (interleukin 12B): CytReg, ExTRI; PMID 10861061, 12393459, 12417340, 12876285, 15837792, 18055870, 19487420, 19893639
- HLA-B (major histocompatibility complex, class I, B): GOA; PMID 1460054
- STAT1 (signal transducer and activator of transcription 1): ExTRI, NTNU curated; PMID 22805310
- GAS2 (growth arrest specific 2): ExTRI, TRRUST; PMID 20679491

Targets with no sign in the literature, counted as activated by default (38):
- TNFSF11 (TNF superfamily member 11): ExTRI; PMID 19718038
- FGFR1 (fibroblast growth factor receptor 1): ExTRI; PMID 18242011
- GSTP1 (glutathione S-transferase pi 1): ExTRI; PMID 21216962
- DAB2 (DAB adaptor protein 2): ExTRI; PMID 11823414
- CFLAR (CASP8 and FADD like apoptosis regulator): TRRUST; PMID 19155307
- BAX (BCL2 associated X, apoptosis regulator): ExTRI; PMID 21949018, 23677993
- SPI1 (Spi-1 proto-oncogene): ExTRI; PMID 11823414
- CREBBP (CREB binding lysine acetyltransferase): ExTRI; PMID 10570299
- SLC11A1 (solute carrier family 11 member 1): ExTRI; PMID 18045875
- TAT (tyrosine aminotransferase): ExTRI; PMID 16305739
- BCL2L1 (BCL2 like 1): ExTRI, GEREDB; PMID 10430629, 23677993
- C1QB (complement C1q B chain): ExTRI; PMID 21862594
- FAP (fibroblast activation protein alpha): ExTRI; PMID 22262849
- MDM2 (MDM2 proto-oncogene): ExTRI; PMID 19648273
- TERT (telomerase reverse transcriptase): ExTRI; PMID 19047367
- TLR4 (toll like receptor 4): TRRUST; PMID 10734131
- IRF1 (interferon regulatory factor 1): ExTRI; PMID 23975864
- BCR (BCR activator of RhoGEF and GTPase): ExTRI; PMID 14656881, 20237505
- SAMHD1 (SAM and HD domain containing deoxynucleoside triphosphate triphosphohydrolase 1): ExTRI; PMID 10358195, 10570299, 12429737
- ME3 (malic enzyme 3): ExTRI; PMID 18242011
- TRIM63 (tripartite motif containing 63): ExTRI; PMID 21228327
- ABL1 (ABL proto-oncogene 1, non-receptor tyrosine kinase): ExTRI; PMID 14656881, 20237505, 24753251
- IRF8 (interferon regulatory factor 8): ExTRI; PMID 10358195, 11823414, 19074829, 19648273, 21487040, 23853600, 7678054
- IGFBP1 (insulin like growth factor binding protein 1): ExTRI; PMID 16239257
- ACOT11 (acyl-CoA thioesterase 11): ExTRI; PMID 21487040
- ARG1 (arginase 1): ExTRI; PMID 21757649
- NCOA3 (nuclear receptor coactivator 3): ExTRI; PMID 16305739
- PTPN13 (protein tyrosine phosphatase non-receptor type 13): ExTRI; PMID 18195016, 22262849
- CHRNA1 (cholinergic receptor nicotinic alpha 1 subunit): ExTRI; PMID 17687331
- IRF5 (interferon regulatory factor 5): ExTRI; PMID 22535200
- NOS2 (nitric oxide synthase 2): ExTRI; PMID 12429737
- CIITA (class II major histocompatibility complex transactivator): ExTRI; PMID 21216962
- CTLA4 (cytotoxic T-lymphocyte associated protein 4): ExTRI; PMID 21487040
- JAK1 (Janus kinase 1): ExTRI; PMID 17878376
- TRIM21 (tripartite motif containing 21): ExTRI; PMID 23975864
- KRT9 (keratin 9): ExTRI; PMID 18242011
- IFNG (interferon gamma): ExTRI; PMID 10092656, 10358195, 12370291, 12429737, 19074829, 2111015, 21731497, 21862594
- IGF1 (insulin like growth factor 1): HTRI; PMID 19103645
